# Nickel ion, (Ni2+) (Limited Info Operon) (SMP0552659)

Organism: Streptomyces coelicolor
Category: Metabolite Pathway / Metabolic

## Summary
Streptomyces coelicolor is a soil-dwelling bacterium that is medically important due to its ability to produce several antibiotics, and nickel accumulation within this organism has been shown to prevent the production of the antibiotic undecylprodigiosin. The transcriptional repressor important in regulation of nickel uptake is the homodimeric Nur. Under nickel-sufficient conditions, Nur binds Ni²⁺ ions, undergoes a conformational change, and binds to DNA to repress transcription of nickel uptake genes. When intracellular Ni²⁺ is limited, Nur repression is lifted, allowing expression of nickel transporters to restore optimal levels. The nickel ion (Ni²⁺) effector pathway is essential for regulating nickel homeostasis in bacteria, ensuring the proper uptake of this important but potentially toxic trace metal. This pathway is regulated by Nur (Nickel uptake regulator), a Ni²⁺-responsive transcriptional repressor that controls the expression of genes involved in nickel transport and homeostasis. Key genes in the Nur regulog include: nikA – Encodes the periplasmic nickel-binding protein of the high-affinity NikABCDE ABC transporter system, which captures nickel ions and delivers them to the transporter. nikB, nikC, nikD, nikE – These genes encode the membrane-spanning and ATPase components of the NikABCDE transporter complex. Together, they form a high-affinity nickel uptake system that imports Ni²⁺ across the membrane into the cytoplasm.

## Proteins
cAMP-activated global transcriptional regulator CRP; Nickel-binding periplasmic protein; Nickel transport system permease protein nikB; Nickel transport system permease protein nikC; Nickel import ATP-binding protein NikD; Nickel import ATP-binding protein NikE; Transcriptional regulator

## Genes in the diagram
crp, nikA, nikB, nikC, nikD, nikE

## Compounds and other labels in the diagram
Activator binding site; D-Glucose; Gluconeogenesis; L-Histidine; L-Malic acid; Nickel; operator; Promoter; terminator; transcriptional regulator

## References
PMID 19336416, PMID 31756557, PMID 6280141, PMID 6280140, PMID 9278503, PMID 7934931, PMID 8041620